MNXR112151: acetyl-CoA:7-methylthio-2-oxoheptanoate C-acetyltransferase (thioester-hydrolysing, carboxymethyl-forming)

Reaction: acetyl-CoA + 2-Oxo-7-methylthioheptanoic acid + H2O = 2-(5'-Methylthio)pentylmalic acid + CoA
Mass and charge balanced.
Compounds:
- acetyl-CoA (MNXM1104266; chebi:57288), C23H34N7O17P3S, charge -4, SMILES CC(=O)SCCNC(=O)CCNC(=O)[C@H](O)C(C)(C)COP(=O)([O-])OP(=O)([O-])OC[C@H]1O[C@@H](N2C=NC3=C2N=CN=C3N)[C@H](O)[C@@H]1OP(=O)([O-])[O-]
- 2-Oxo-7-methylthioheptanoic acid (MNXM3820; chebi:80968), C8H14O3S, charge 0, SMILES CSCCCCCC(=O)C(=O)O
- H2O (WATER; mnx:WATER), H2O, charge 0, SMILES [H]O[H]
- 2-(5'-Methylthio)pentylmalic acid (MNXM5448; chebi:80969), C10H18O5S, charge 0, SMILES CSCCCCCC(O)(CC(=O)O)C(=O)O
- CoA (MNXM727276; chebi:57287), C21H32N7O16P3S, charge -4, SMILES CC(C)(COP(=O)([O-])OP(=O)([O-])OC[C@H]1O[C@@H](N2C=NC3=C2N=CN=C3N)[C@H](O)[C@@H]1OP(=O)([O-])[O-])[C@@H](O)C(=O)NCCC(=O)NCCS
EC numbers: 2.3.3.-; 2.3.3.17 (methylthioalkylmalate synthase)

The same reaction in each source database:
- KEGG R08631 (acetyl-CoA:7-methylthio-2-oxoheptanoate C-acetyltransferase (thioester-hydrolysing, carboxymethyl-forming)): 2-Oxo-7-methylthioheptanoic acid + Acetyl-CoA + H2O <=> 2-(5'-Methylthio)pentylmalic acid + CoA
- MetaCyc RXNQT-4169: 7-(methylsulfanyl)-2-oxoheptanoate + acetyl-CoA + H2O => H+ + 2-[(5'-methylsulfanyl)pentyl]malate + coenzyme A
- ModelSEED rxn14205 (acetyl-CoA:7-methylthio-2-oxoheptanoate C-acetyltransferase (thioester-hydrolysing, carboxymethyl-forming); R08631; acetyl-CoA:7-methylthio-2-oxoheptanoate C-acetyltransferase(thioester-hydrolysing, carboxymethyl-forming)): H2O + Acetyl-CoA + 2-Oxo-7-methylthioheptanoic acid = CoA + H+ + 2-(5'-Methylthio)pentylmalate
- ModelSEED rxn28909 (RXNQT-4169.d; acetyl-CoA:7-methylthio-2-oxoheptanoate C-acetyltransferase (thioester-hydrolysing, carboxymethyl-forming); acetyl-CoA:7-methylthio-2-oxoheptanoate C-acetyltransferase(thioester-hydrolysing, carboxymethyl-forming)): H2O + Acetyl-CoA + 2-Oxo-7-methylthioheptanoic acid = CoA + H+ + 2-(5'-Methylthio)pentylmalate
